Organism: Homo sapiens

Regulation collected from pathway and interaction resources:
1. ATM (Serine-protein kinase ATM) acts on [this gene product] [SPIKE; PMID 17525332]

Intercellular roles and location: ecm, intracellular, secreted

Target: DHRS13
Identifier: Q6UX07
Protein name: Dehydrogenase/reductase SDR family member 13